Curated chemical-gene interactions, Comparative Toxicogenomics Database (part 4 of 16)
Organism: Mus musculus

- [sulforaphane affects the susceptibility to the compound] which affects the expression of CTDSP1 mRNA (PMID 30529165)
- [sulforaphane affects the susceptibility to the compound] which affects the expression of CTDSPL2 mRNA (PMID 30529165)
- Acetylcysteine inhibits the reaction [the compound deficiency results in increased expression of CTNNB1 protein] (PMID 38295844)
- [Butylated Hydroxytoluene co-treated with the compound] affects the localization of CTNNB1 protein (PMID 16272459)
- [Butylated Hydroxytoluene co-treated with the compound] results in increased expression of CTNNB1 protein (PMID 16272459)
- CTNNB1 protein promotes the reaction [the compound deficiency results in increased expression of MYC protein] (PMID 38295844)
- [NFE2L2 protein affects the susceptibility to the compound] which affects the expression of CTNND2 mRNA (PMID 30529165)
- [NFE2L2 protein affects the susceptibility to the compound] which affects the expression of CTPS1 mRNA (PMID 30529165)
- the compound inhibits the reaction [the compound deficiency results in increased expression of CTSE mRNA] (PMID 22629407)
- the compound inhibits the reaction [the compound deficiency results in increased expression of CTSF mRNA] (PMID 22629407)
- [NFE2L2 protein affects the susceptibility to the compound] which affects the expression of CTTNBP2 mRNA (PMID 30529165)
- [NFE2L2 protein affects the susceptibility to the compound] which affects the expression of CWC27 mRNA (PMID 30529165)
- [NFE2L2 protein affects the susceptibility to the compound] which affects the expression of CXCL1 mRNA (PMID 30529165)
- N-(oxo-5,6-dihydrophenanthridin-2-yl)-N,N-dimethylacetamide hydrochloride inhibits the reaction [[the compound deficiency co-treated with Blood Glucose deficiency] results in increased expression of CXCL1 protein] (PMID 15696051)
- [the compound deficiency co-treated with Blood Glucose deficiency] results in increased expression of CXCL1 protein (PMID 15696051)
- PARP1 gene mutant form inhibits the reaction [[the compound deficiency co-treated with Blood Glucose deficiency] results in increased expression of CXCL1 protein] (PMID 15696051)
- POSTN gene mutant form inhibits the reaction [the compound results in increased expression of CXCL1 mRNA] (PMID 22363622)
- [POSTN gene mutant form results in decreased susceptibility to the compound] which results in decreased expression of CXCL1 mRNA (PMID 22363622)
- [NFE2L2 protein affects the susceptibility to the compound] which affects the expression of CXCL10 mRNA (PMID 30529165)
- HMOX1 protein promotes the reaction [the compound deficiency results in increased expression of CXCL12 mRNA] (PMID 21048024)
- HMOX1 protein promotes the reaction [the compound deficiency results in increased expression of CXCL12 protein] (PMID 21048024)
- manganese(III)-tetrakis(4-benzoic acid)porphyrin inhibits the reaction [[Streptozocin co-treated with the compound deficiency] results in decreased expression of CXCL12 mRNA] (PMID 18227068)
- [Streptozocin co-treated with the compound deficiency] results in decreased expression of CXCL12 mRNA (PMID 18227068)
- [NFE2L2 protein affects the susceptibility to the compound] which affects the expression of CXCL14 mRNA (PMID 30529165)
- [NFE2L2 protein affects the susceptibility to the compound] which affects the expression of CXCL16 mRNA (PMID 30529165)
- [NFE2L2 protein affects the susceptibility to the compound] which affects the expression of CXCL2 mRNA (PMID 30529165)
- POSTN gene mutant form inhibits the reaction [the compound results in increased expression of CXCL2 mRNA] (PMID 22363622)
- [POSTN gene mutant form results in decreased susceptibility to the compound] which results in decreased expression of CXCL2 mRNA (PMID 22363622)
- SCGB1A1 protein affects the reaction [the compound results in increased expression of CXCL2 mRNA] (PMID 10027076)
- [NFE2L2 protein affects the susceptibility to the compound] which affects the expression of CXCL3 mRNA (PMID 30529165)
- [NFE2L2 protein affects the susceptibility to the compound] which affects the expression of CXCL5 mRNA (PMID 30529165)
- [Glucose co-treated with the compound deficiency] results in decreased expression of CXCR4 mRNA (PMID 18227068)
- [Glucose co-treated with the compound deficiency] results in decreased expression of CXCR4 protein (PMID 18227068)
- [NFE2L2 protein affects the susceptibility to the compound] which affects the expression of CXCR4 mRNA (PMID 30529165)
- [NFE2L2 protein affects the susceptibility to the compound] which affects the expression of CXCR5 mRNA (PMID 30529165)
- [NFE2L2 protein affects the susceptibility to the compound] which affects the expression of CXCR7 mRNA (PMID 30529165)
- MIR34C promotes the reaction [the compound results in increased expression of CYBA mRNA] (PMID 35848756)
- SRT1720 inhibits the reaction [the compound results in decreased expression of CYBA mRNA] (PMID 35848756)
- SRT1720 inhibits the reaction [the compound results in decreased expression of CYBA protein] (PMID 35848756)
- MIR34C promotes the reaction [the compound results in increased expression of CYBB mRNA] (PMID 35848756)
- MIR34C promotes the reaction [the compound results in increased expression of CYBB protein] (PMID 35848756)
- [the compound deficiency co-treated with Glucose deficiency] results in increased expression of CYBB protein (PMID 21925195)
- Prodigiosin inhibits the reaction [[the compound deficiency co-treated with Glucose deficiency] results in increased expression of CYBB protein] (PMID 21925195)
- prolinedithiocarbamate inhibits the reaction [[the compound deficiency co-treated with Glucose deficiency] results in increased expression of CYBB protein] (PMID 21925195)
- [NFE2L2 protein affects the susceptibility to the compound] which affects the expression of CYBRD1 mRNA (PMID 30529165)
- bazedoxifene affects the reaction [the compound deficiency affects the expression of CYP19A1 mRNA] (PMID 28859903)
- beta-Naphthoflavone inhibits the reaction [CYP1A1 gene mutant form results in increased susceptibility to the compound] (PMID 28201809)
- beta-Naphthoflavone promotes the reaction [the compound results in increased activity of CYP1A1 protein] (PMID 21745492)
- beta-Naphthoflavone promotes the reaction [the compound results in increased expression of CYP1A1 mRNA] (PMID 21745492, 29180065)
- beta-Naphthoflavone promotes the reaction [the compound results in increased expression of CYP1A1 protein] (PMID 21745492)
- [beta-Naphthoflavone results in increased expression of CYP1A2 protein] inhibits the reaction [CYP1A1 gene mutant form results in increased susceptibility to the compound] (PMID 28201809)
- [beta-Naphthoflavone results in increased expression of NQO1 protein] inhibits the reaction [CYP1A1 gene mutant form results in increased susceptibility to the compound] (PMID 28201809)
- CYP1A1 gene mutant form promotes the reaction [the compound results in increased abundance of F2-Isoprostanes] (PMID 24893714)
- CYP1A1 gene mutant form promotes the reaction [the compound results in increased expression of IL6 mRNA] (PMID 24893714)
- CYP1A1 gene mutant form results in increased susceptibility to the compound (PMID 24893714, 28201809)
- [NFE2L2 protein affects the susceptibility to the compound] which affects the expression of CYP1A1 mRNA (PMID 30529165)
- Omeprazole inhibits the reaction [the compound results in increased expression of CYP1A1 protein] (PMID 26272953)
- Omeprazole promotes the reaction [the compound results in decreased expression of CYP1A1 mRNA] (PMID 26272953)
- the compound deficiency inhibits the reaction [Tetrachlorodibenzodioxin results in increased expression of CYP1A1 protein] (PMID 10570039)
- the compound inhibits the reaction [beta-Naphthoflavone results in increased expression of CYP1A1 mRNA] (PMID 29180065)
- the compound inhibits the reaction [beta-Naphthoflavone results in increased expression of CYP1A1 protein] (PMID 29180065)
- the compound promotes the reaction [beta-Naphthoflavone results in increased activity of CYP1A1 protein] (PMID 21745492)
- the compound promotes the reaction [beta-Naphthoflavone results in increased expression of CYP1A1 mRNA] (PMID 21745492)
- the compound promotes the reaction [beta-Naphthoflavone results in increased expression of CYP1A1 protein] (PMID 21745492)
- the compound results in increased expression of and results in increased activity of CYP1A1 protein (PMID 24893714)
- [Quercetin co-treated with the compound] results in increased expression of CYP1A1 mRNA (PMID 29432836)
- [Quercetin co-treated with the compound] results in increased expression of CYP1A1 protein (PMID 29432836)
- beta-Naphthoflavone promotes the reaction [the compound results in increased activity of CYP1A2 protein] (PMID 21745492)
- beta-Naphthoflavone promotes the reaction [the compound results in increased expression of CYP1A2 mRNA] (PMID 21745492)
- [beta-Naphthoflavone results in increased expression of CYP1A2 protein] which results in decreased susceptibility to the compound (PMID 28201809)
- the compound inhibits the reaction [beta-Naphthoflavone results in increased expression of CYP1A2 protein] (PMID 29180065)
- the compound promotes the reaction [beta-Naphthoflavone results in increased expression of CYP1A2 mRNA] (PMID 21745492)
- [Quercetin co-treated with the compound] results in increased expression of CYP1A2 mRNA (PMID 29432836)
- CYP1B1 gene mutant form promotes the reaction [the compound results in increased secretion of VEGFA protein] (PMID 29939353)
- CYP1B1 gene mutant form results in decreased susceptibility to the compound (PMID 29939353)
- [NFE2L2 protein affects the susceptibility to the compound] which affects the expression of CYP1B1 mRNA (PMID 30529165)
- [Quercetin co-treated with the compound] results in increased expression of CYP1B1 mRNA (PMID 29432836)
- [NFE2L2 protein affects the susceptibility to the compound] which affects the expression of CYP27A1 mRNA (PMID 30529165)
- [NFE2L2 protein affects the susceptibility to the compound] which affects the expression of CYP4V3 mRNA (PMID 30529165)
- [NFE2L2 protein affects the susceptibility to the compound] which affects the expression of CYP51 mRNA (PMID 30529165)
- [NFE2L2 protein affects the susceptibility to the compound] which affects the expression of CYP7B1 mRNA (PMID 30529165)
- [NFE2L2 protein affects the susceptibility to the compound] which affects the expression of CYRIA mRNA (PMID 30529165)
- [NFE2L2 protein affects the susceptibility to the compound] which affects the expression of DAG1 mRNA (PMID 30529165)
- [NFE2L2 protein affects the susceptibility to the compound] which affects the expression of DAPK2 mRNA (PMID 30529165)
- [NFE2L2 protein affects the susceptibility to the compound] which affects the expression of DAPK3 mRNA (PMID 30529165)
- [NFE2L2 protein affects the susceptibility to the compound] which affects the expression of DARC mRNA (PMID 30529165)
- [NFE2L2 protein affects the susceptibility to the compound] which affects the expression of DBF4 mRNA (PMID 30529165)
- [NFE2L2 protein affects the susceptibility to the compound] which affects the expression of DBN1 mRNA (PMID 30529165)
- Simvastatin inhibits the reaction [the compound deficiency results in increased expression of DBP mRNA] (PMID 16373842)
- [sulforaphane affects the susceptibility to the compound] which affects the expression of DCAF7 mRNA (PMID 30529165)
- [NFE2L2 protein affects the susceptibility to the compound] which affects the expression of DCLK1 mRNA (PMID 30529165)
- the compound inhibits the reaction [the compound deficiency results in increased expression of DCLRE1B mRNA] (PMID 22629407)
- [NFE2L2 protein affects the susceptibility to the compound] which affects the expression of DCTD mRNA (PMID 30529165)
- [NFE2L2 protein affects the susceptibility to the compound] which affects the expression of DCTPP1 mRNA (PMID 30529165)
- the compound inhibits the reaction [the compound deficiency results in increased expression of DCUN1D1 mRNA] (PMID 22629407)
- [NFE2L2 protein affects the susceptibility to the compound] which affects the expression of DDAH1 mRNA (PMID 30529165)
- [sulforaphane affects the susceptibility to the compound] which affects the expression of DDAH1 mRNA (PMID 30529165)
- [NFE2L2 protein affects the susceptibility to the compound] which affects the expression of DDIT4 mRNA (PMID 30529165)
- [NFE2L2 protein affects the susceptibility to the compound] which affects the expression of DDX21 mRNA (PMID 30529165)
- [NFE2L2 protein affects the susceptibility to the compound] which affects the expression of DDX27 mRNA (PMID 30529165)
- [NFE2L2 protein affects the susceptibility to the compound] which affects the expression of DDX39A mRNA (PMID 30529165)
- [NFE2L2 protein affects the susceptibility to the compound] which affects the expression of DDX56 mRNA (PMID 30529165)
- [NFE2L2 protein affects the susceptibility to the compound] which affects the expression of DDX59 mRNA (PMID 30529165)
- [NFE2L2 protein affects the susceptibility to the compound] which affects the expression of DDX6 mRNA (PMID 30529165)
- [NFE2L2 protein affects the susceptibility to the compound] which affects the expression of DENND4C mRNA (PMID 30529165)
- [NFE2L2 protein affects the susceptibility to the compound] which affects the expression of DENR mRNA (PMID 30529165)
- [NFE2L2 protein affects the susceptibility to the compound] which affects the expression of DGKZ mRNA (PMID 30529165)
- [sulforaphane affects the susceptibility to the compound] which affects the expression of DHCR24 mRNA (PMID 30529165)
- [NFE2L2 protein affects the susceptibility to the compound] which affects the expression of DHRS3 mRNA (PMID 30529165)
- [NFE2L2 protein affects the susceptibility to the compound] which affects the expression of DHRS7C mRNA (PMID 30529165)
- [NFE2L2 protein affects the susceptibility to the compound] which affects the expression of DHX35 mRNA (PMID 30529165)
- [NFE2L2 protein affects the susceptibility to the compound] which affects the expression of DHX37 mRNA (PMID 30529165)
- [NFE2L2 protein affects the susceptibility to the compound] which affects the expression of DIAPH3 mRNA (PMID 30529165)
- [sulforaphane affects the susceptibility to the compound] which affects the expression of DIMT1 mRNA (PMID 30529165)
- [NFE2L2 protein affects the susceptibility to the compound] which affects the expression of DIO2 mRNA (PMID 30529165)
- [NFE2L2 protein affects the susceptibility to the compound] which affects the expression of DIS3 mRNA (PMID 30529165)
- [NFE2L2 protein affects the susceptibility to the compound] which affects the expression of DISP2 mRNA (PMID 30529165)
- [NFE2L2 protein affects the susceptibility to the compound] which affects the expression of DIXDC1 mRNA (PMID 30529165)
- [NFE2L2 protein affects the susceptibility to the compound] which affects the expression of DLEU2 mRNA (PMID 30529165)
- cyclo(Trp-Asp-Pro-Val-Leu) inhibits the reaction [the compound results in increased expression of DLL4 mRNA] (PMID 25203536)
- [NFE2L2 protein affects the susceptibility to the compound] which affects the expression of DMD mRNA (PMID 30529165)
- the compound inhibits the reaction [the compound deficiency results in increased expression of DMTN mRNA] (PMID 22629407)
- [NFE2L2 protein affects the susceptibility to the compound] which affects the expression of DNAH8 mRNA (PMID 30529165)
- [NFE2L2 protein affects the susceptibility to the compound] which affects the expression of DNAJA4 mRNA (PMID 30529165)
- the compound inhibits the reaction [the compound deficiency results in increased expression of DNAJB6 mRNA] (PMID 22629407)
- [NFE2L2 protein affects the susceptibility to the compound] which affects the expression of DNAJC11 mRNA (PMID 30529165)
- the compound inhibits the reaction [the compound deficiency results in decreased expression of DNAJC17 mRNA] (PMID 22629407)
- [sulforaphane affects the susceptibility to the compound] which affects the expression of DNAJC17 mRNA (PMID 30529165)
- [NFE2L2 protein affects the susceptibility to the compound] which affects the expression of DNAJC28 mRNA (PMID 30529165)
- [NFE2L2 protein affects the susceptibility to the compound] which affects the expression of DNASE1L1 mRNA (PMID 30529165)
- [NFE2L2 protein affects the susceptibility to the compound] which affects the expression of DNASE2A mRNA (PMID 30529165)
- [Blood Glucose deficiency co-treated with the compound deficiency] results in increased expression of DNM1L protein (PMID 28477916)
- genipin inhibits the reaction [[Blood Glucose deficiency co-treated with the compound deficiency] results in increased expression of DNM1L protein] (PMID 28477916)
- [NFE2L2 protein affects the susceptibility to the compound] which affects the expression of DOCK10 mRNA (PMID 30529165)
- [NFE2L2 protein affects the susceptibility to the compound] which affects the expression of DOP1B mRNA (PMID 30529165)
- [NFE2L2 protein affects the susceptibility to the compound] which affects the expression of DPH2 mRNA (PMID 30529165)
- [NFE2L2 protein affects the susceptibility to the compound] which affects the expression of DPH5 mRNA (PMID 30529165)
- [sulforaphane affects the susceptibility to the compound] which affects the expression of DPH5 mRNA (PMID 30529165)
- [NFE2L2 protein affects the susceptibility to the compound] which affects the expression of DPP4 mRNA (PMID 30529165)
- [NFE2L2 protein affects the susceptibility to the compound] which affects the expression of DPT mRNA (PMID 30529165)
- [NFE2L2 protein affects the susceptibility to the compound] which affects the expression of DPYD mRNA (PMID 30529165)
- [NFE2L2 protein affects the susceptibility to the compound] which affects the expression of DPYSL2 mRNA (PMID 30529165)
- [NFE2L2 protein affects the susceptibility to the compound] which affects the expression of DRAM1 mRNA (PMID 30529165)
- [NFE2L2 protein affects the susceptibility to the compound] which affects the expression of DTNBP1 mRNA (PMID 30529165)
- the compound inhibits the reaction [the compound deficiency results in decreased expression of DTWD1 mRNA] (PMID 22629407)
- [NFE2L2 protein affects the susceptibility to the compound] which affects the expression of DUSP4 mRNA (PMID 30529165)
- epigallocatechin gallate inhibits the reaction [[the compound deficiency co-treated with Blood Glucose deficiency] results in decreased expression of DUSP5 protein] (PMID 34740634)
- [the compound deficiency co-treated with Blood Glucose deficiency] results in decreased expression of DUSP5 protein (PMID 34740634)
- [NFE2L2 protein affects the susceptibility to the compound] which affects the expression of DUSP6 mRNA (PMID 30529165)
- [sulforaphane affects the susceptibility to the compound] which affects the expression of DYNC1H1 mRNA (PMID 30529165)
- [sulforaphane affects the susceptibility to the compound] which affects the expression of DYNLT3 mRNA (PMID 30529165)
- [NFE2L2 protein affects the susceptibility to the compound] which affects the expression of DYRK3 mRNA (PMID 30529165)
- [NFE2L2 protein affects the susceptibility to the compound] which affects the expression of E2F2 mRNA (PMID 30529165)
- the compound inhibits the reaction [the compound deficiency results in increased expression of E2F2 mRNA] (PMID 22629407)
- [NFE2L2 protein affects the susceptibility to the compound] which affects the expression of EAR11 mRNA (PMID 30529165)
- [NFE2L2 protein affects the susceptibility to the compound] which affects the expression of EBNA1BP2 mRNA (PMID 30529165)
- Rosiglitazone inhibits the reaction [the compound deficiency results in increased expression of ECE1 mRNA] (PMID 21926265)
- Rosiglitazone inhibits the reaction [the compound deficiency results in increased expression of ECE1 protein] (PMID 21926265)
- [NFE2L2 protein affects the susceptibility to the compound] which affects the expression of ECE2 mRNA (PMID 30529165)
- [NFE2L2 protein affects the susceptibility to the compound] which affects the expression of ECM2 mRNA (PMID 30529165)
- [NFE2L2 protein affects the susceptibility to the compound] which affects the expression of EDA2R mRNA (PMID 30529165)
- MMP2 protein affects the susceptibility to [EDN1 protein co-treated with the compound deficiency] (PMID 16980344)
- [NFE2L2 protein affects the susceptibility to the compound] which affects the expression of EDN1 mRNA (PMID 30529165)
- Rosiglitazone inhibits the reaction [the compound deficiency results in increased expression of EDN1 mRNA] (PMID 21926265)
- Rosiglitazone inhibits the reaction [the compound deficiency results in increased expression of EDN1 protein] (PMID 21926265)
- Rosiglitazone inhibits the reaction [the compound deficiency results in increased expression of EDNRA mRNA] (PMID 21926265)
- Rosiglitazone inhibits the reaction [the compound deficiency results in increased expression of EDNRA protein] (PMID 21926265)
- [NFE2L2 protein affects the susceptibility to the compound] which affects the expression of EDNRB mRNA (PMID 30529165)
- Rosiglitazone inhibits the reaction [the compound deficiency results in increased expression of EDNRB mRNA] (PMID 21926265)
- Rosiglitazone inhibits the reaction [the compound deficiency results in increased expression of EDNRB protein] (PMID 21926265)
- [NFE2L2 protein affects the susceptibility to the compound] which affects the expression of EEF1E1 mRNA (PMID 30529165)
- [NFE2L2 protein affects the susceptibility to the compound] which affects the expression of EFEMP1 mRNA (PMID 30529165)
- [NFE2L2 protein affects the susceptibility to the compound] which affects the expression of EFHD1 mRNA (PMID 30529165)
- [NFE2L2 protein affects the susceptibility to the compound] which affects the expression of EFR3B mRNA (PMID 30529165)
- [NFE2L2 protein affects the susceptibility to the compound] which affects the expression of EGFLAM mRNA (PMID 30529165)
- [NFE2L2 protein affects the susceptibility to the compound] which affects the expression of EGR1 mRNA (PMID 30529165)
- [NFE2L2 protein affects the susceptibility to the compound] which affects the expression of EGR2 mRNA (PMID 30529165)
- [NFE2L2 protein affects the susceptibility to the compound] which affects the expression of EGR3 mRNA (PMID 30529165)
- [NFE2L2 protein affects the susceptibility to the compound] which affects the expression of EHD4 mRNA (PMID 30529165)
- [NFE2L2 protein affects the susceptibility to the compound] which affects the expression of EHF mRNA (PMID 30529165)
- 1-(4-(6-bromobenzo(1,3)dioxol-5-yl)-3a,4,5,9b-tetrahydro-3H-cyclopenta(c)quinolin-8-yl)ethanone inhibits the reaction [the compound results in increased expression of EIF2AK3 protein] (PMID 32996202)
- 4-(6-bromo-1,3-benzodioxol-5-yl)-3a,4,5,9b-3H-cyclopenta(c)quinoline inhibits the reaction [1-(4-(6-bromobenzo(1,3)dioxol-5-yl)-3a,4,5,9b-tetrahydro-3H-cyclopenta(c)quinolin-8-yl)ethanone inhibits the reaction [the compound results in increased expression of EIF2AK3 protein]] (PMID 32996202)
- [NFE2L2 protein affects the susceptibility to the compound] which affects the expression of EIF2B3 mRNA (PMID 30529165)
- [NFE2L2 protein affects the susceptibility to the compound] which affects the expression of EIF2S1 mRNA (PMID 30529165)
- [NFE2L2 protein affects the susceptibility to the compound] which affects the expression of EIF4A1 mRNA (PMID 30529165)
- [NFE2L2 protein affects the susceptibility to the compound] which affects the expression of EIF4EBP1 mRNA (PMID 30529165)
- the compound inhibits the reaction [the compound deficiency results in increased expression of EIF5 mRNA] (PMID 22629407)
- [NFE2L2 protein affects the susceptibility to the compound] which affects the expression of EIF6 mRNA (PMID 30529165)
- [NFE2L2 protein affects the susceptibility to the compound] which affects the expression of ELF5 mRNA (PMID 30529165)
- [NFE2L2 protein affects the susceptibility to the compound] which affects the expression of ELFN1 mRNA (PMID 30529165)
- [the compound co-treated with Butylated Hydroxytoluene] results in increased expression of ELN mRNA (PMID 10761639)
- POSTN gene mutant form inhibits the reaction [the compound results in increased expression of ELN mRNA] (PMID 22363622)
- [POSTN gene mutant form results in decreased susceptibility to the compound] which results in decreased expression of ELN mRNA (PMID 22363622)
- [NFE2L2 protein affects the susceptibility to the compound] which affects the expression of ELP4 mRNA (PMID 30529165)
- the compound inhibits the reaction [the compound deficiency results in decreased expression of EMC4 mRNA] (PMID 22629407)
- [NFE2L2 protein affects the susceptibility to the compound] which affects the expression of EMCN mRNA (PMID 30529165)
- [NFE2L2 protein affects the susceptibility to the compound] which affects the expression of EMID1 mRNA (PMID 30529165)
- [the compound deficiency co-treated with Blood Glucose deficiency] results in increased expression of EMP1 mRNA (PMID 19640911)
- [NFE2L2 protein affects the susceptibility to the compound] which affects the expression of ENC1 mRNA (PMID 30529165)
- the compound inhibits the reaction [the compound deficiency results in increased expression of ENDOD1 mRNA] (PMID 22629407)
- [NFE2L2 protein affects the susceptibility to the compound] which affects the expression of ENO3 mRNA (PMID 30529165)
- [NFE2L2 protein affects the susceptibility to the compound] which affects the expression of ENPEP mRNA (PMID 30529165)
- [NFE2L2 protein affects the susceptibility to the compound] which affects the expression of ENPP5 mRNA (PMID 30529165)
- [NFE2L2 protein affects the susceptibility to the compound] which affects the expression of ENTPD1 mRNA (PMID 30529165)
- [NFE2L2 protein affects the susceptibility to the compound] which affects the expression of ENTREP1 mRNA (PMID 30529165)
- [NFE2L2 protein affects the susceptibility to the compound] which affects the expression of ENTREP3 mRNA (PMID 30529165)
- the compound deficiency affects the localization of and results in increased activity of EPAS1 protein (PMID 20880076)
- [NFE2L2 protein affects the susceptibility to the compound] which affects the expression of EPB41L4B mRNA (PMID 30529165)
- the compound inhibits the reaction [the compound deficiency results in increased expression of EPB42 mRNA] (PMID 22629407)
- [NFE2L2 protein affects the susceptibility to the compound] which affects the expression of EPHA1 mRNA (PMID 30529165)
- [NFE2L2 protein affects the susceptibility to the compound] which affects the expression of EPHA2 mRNA (PMID 30529165)
- Cycloheximide inhibits the reaction [the compound deficiency results in increased expression of EPO mRNA] (PMID 10756076)
- Hydrogen Peroxide inhibits the reaction [the compound deficiency results in increased expression of EPO mRNA] (PMID 10756076)
- [NFE2L2 protein affects the susceptibility to the compound] which affects the expression of EPS8L1 mRNA (PMID 30529165)
- [NFE2L2 protein affects the susceptibility to the compound] which affects the expression of ERBB3 mRNA (PMID 30529165)
- [NFE2L2 protein affects the susceptibility to the compound] which affects the expression of ERCC8 mRNA (PMID 30529165)
- [NFE2L2 protein affects the susceptibility to the compound] which affects the expression of EREG mRNA (PMID 30529165)
- [sulforaphane affects the susceptibility to the compound] which affects the expression of ERLN mRNA (PMID 30529165)
- the compound inhibits the reaction [the compound deficiency results in increased expression of ERMAP mRNA] (PMID 22629407)
- 1-(4-(6-bromobenzo(1,3)dioxol-5-yl)-3a,4,5,9b-tetrahydro-3H-cyclopenta(c)quinolin-8-yl)ethanone inhibits the reaction [the compound results in increased expression of ERN1 protein] (PMID 32996202)
- 4-(6-bromo-1,3-benzodioxol-5-yl)-3a,4,5,9b-3H-cyclopenta(c)quinoline inhibits the reaction [1-(4-(6-bromobenzo(1,3)dioxol-5-yl)-3a,4,5,9b-tetrahydro-3H-cyclopenta(c)quinolin-8-yl)ethanone inhibits the reaction [the compound results in increased expression of ERN1 protein]] (PMID 32996202)
- [NFE2L2 protein affects the susceptibility to the compound] which affects the expression of ERRFI1 mRNA (PMID 30529165)
- the compound inhibits the reaction [the compound deficiency results in increased expression of ESCO2 mRNA] (PMID 22629407)
- bazedoxifene affects the reaction [the compound deficiency affects the expression of ESR1 protein] (PMID 28859903)
- bazedoxifene affects the reaction [the compound deficiency affects the expression of ESR1 protein alternative form] (PMID 28859903)
- Raloxifene Hydrochloride affects the reaction [the compound deficiency affects the expression of ESR1 protein alternative form] (PMID 28859903)
- [Raloxifene Hydrochloride co-treated with the compound deficiency] results in increased expression of ESR1 protein (PMID 24846829)
- Raloxifene Hydrochloride inhibits the reaction [the compound deficiency results in decreased expression of ESR1 mRNA] (PMID 24846829)
- Raloxifene Hydrochloride inhibits the reaction [the compound deficiency results in increased expression of ESR2 mRNA] (PMID 24846829)
- Raloxifene Hydrochloride inhibits the reaction [the compound deficiency results in increased expression of ESR2 protein] (PMID 24846829)
- [sulforaphane affects the susceptibility to the compound] which affects the expression of ESYT2 mRNA (PMID 30529165)
- [NFE2L2 protein affects the susceptibility to the compound] which affects the expression of ESYT3 mRNA (PMID 30529165)
- [NFE2L2 protein affects the susceptibility to the compound] which affects the expression of ETF1 mRNA (PMID 30529165)
- [sulforaphane affects the susceptibility to the compound] which affects the expression of ETF1 mRNA (PMID 30529165)
- [NFE2L2 protein affects the susceptibility to the compound] which affects the expression of ETFBKMT mRNA (PMID 30529165)

Compound: Oxygen (MeSH D010100)
